Reaction: 2,6-dimethoxyphenol + O2 = Acceptor + 2 H2O
Not balanced or not checked.
Compounds:
- 2,6-dimethoxyphenol (MNXM34614; chebi:955), C8H10O3, charge 0, SMILES COC1=CC=CC(OC)=C1O
- O2 (MNXM735438; chebi:15379), O2, charge 0, SMILES O=O
- Acceptor (MNXM8975; keggC:C00028)
- H2O (WATER; mnx:WATER), H2O, charge 0, SMILES [H]O[H]

The same reaction in each source database:
- SABIO-RK: O2 + 2,6-Dimethoxyphenol = 2 H2O + Oxidized donor

Names: laccase; bilirubin oxidase
EC numbers: 1.10.3.2 (laccase); 1.3.3.5 (bilirubin oxidase)
Source identifiers: SABIO-RK 12789
MetaNetX MNXR131508
